One subsystem of Published model iPP668, a genome-scale metabolic model of an organism that the file does not name: 7 reactions.
The model file names no subsystems; reactions are grouped by the subsystem or pathway that their identifiers have in BiGG, VMH, KEGG or MetaCyc, so a group may be only a fragment of its pathway.

- coa + mev-R + 2 nadp ⇌ 2 h + hmgcoa + 2 nadph in the cytoplasm. Hydroxymethylglutaryl CoA reductase (EC 1.1.1.34), no gene assigned.
- atp + mev-R → 5pmev + adp + h in the cytoplasm. Mevalonate kinase  atp (EC 2.7.1.36), no gene assigned.
- 5pmev + atp → 5dpmev + adp in the cytoplasm. Phosphomevalonate kinase (EC 2.7.4.2), no gene assigned.
- 5dpmev + atp → adp + co2 + ipdp + pi in the cytoplasm. Diphosphomevalonate decarboxylase (EC 4.1.1.33), no gene assigned.
- ctp + mev-R → 5pmev + cdp + h in the cytoplasm. Mevalonate kinase  ctp (EC 2.7.1.36), no gene assigned.
- gtp + mev-R → 5pmev + gdp + h in the cytoplasm. Mevalonate kinase  gtp (EC 2.7.1.36), no gene assigned.
- mev-R + utp → 5pmev + h + udp in the cytoplasm. Mevalonate kinase  utp (EC 2.7.1.36), no gene assigned.

Subsystem: Sterol Biosynthesis